EC 2.3.1.43: phosphatidylcholine--sterol O-acyltransferase

Other names: LCAT; lecithin--cholesterol acyltransferase; phospholipid--cholesterol acyltransferase
Class: Transferases (EC 2.-.-.-) > Acyltransferases (EC 2.3.-.-) > Transferring groups other than amino-acyl groups (EC 2.3.1.-)
Reaction catalysed:
- a sterol + a 1,2-diacyl-sn-glycero-3-phosphocholine = a sterol ester + a 1-acyl-sn-glycero-3-phosphocholine
Rhea reactions: a sterol + a 1,2-diacyl-sn-glycero-3-phosphocholine = a sterol ester + a 1-acyl-sn-glycero-3-phosphocholine (RHEA:21204)
Comments:
- Palmitoyl, oleoyl, and linoleoyl can be transferred; a number of sterols, including cholesterol, can act as acceptors.
- The bacterial enzyme also catalyzes the reactions of EC 3.1.1.4 and EC 3.1.1.5.

Swiss-Prot proteins (12 in 12 organisms):
- Aeromonas hydrophila: P10480
- Eliomys quercinus (Garden dormouse): LCAT (O35573)
- Gallus gallus (Chicken): LCAT (P53760)
- Gerbilliscus gambianus (Gambian gerbil) (Gerbilliscus kempi gambiana): LCAT (O35840)
- Homo sapiens (Human): LCAT (P04180)
- Micromys minutus (European harvest mouse): LCAT (O35724)
- Mus musculus (Mouse): Lcat (P16301)
- Myodes glareolus (Bank vole) (Clethrionomys glareolus): LCAT (O35502)
- Oryctolagus cuniculus (Rabbit): LCAT (P53761)
- Papio anubis (Olive baboon): LCAT (Q08758)
- Rattus norvegicus (Rat): Lcat (P18424)
- Sus scrofa (Pig): LCAT (P30930)
